Organism: Mus musculus

Receptors in cell-cell communication lists:
1. Sele (E-selectin): listed by ConnectomeDB2025; inferred from the human pair; PMID 29777742

Ligand: Anpep
Protein name: Aminopeptidase N